Possible Homo sapiens genes, matched automatically to the figure's text: PPARG, PPARA, PPARD

Caption: Network analysis demonstrates critical pathways impacted by protein carbonylation. The network was generated based on the KEGG assignments of the proteins identified and their co-occurrence in pathways. Colors correspond to KEGG pathways as indicated. Most proteins were found to belong to multiple pathways, demonstrating their locale in the network. Proteins with many pathway associations can be found central to the map, while peripheral proteins demonstrate segregation to a single pathway.
Paper: Protein Carbonylation in a Murine Model for Early Alcoholic Liver Disease. James J. Galligan, et al. Chem Res Toxicol. ;25(5):1012-1021. PMC3423195, F5
Pathway figure: Network analysis demonstrates critical pathways impacted by protein carbonylation
